Tryptophan metabolism in Shigella flexneri 2002017
Subsystem of iSFxv_1172, a genome-scale metabolic model of Shigella flexneri 2002017. It holds 1 reaction and 1 gene.

- 2-Oxoglutarate + L-Tryptophan <=> L-Glutamate + Indolepyruvate C11H8NO3 in the cytosol. Tryptophan transaminase (EC 2.6.1.27), encoded by tyrB. Rhea 14095, 14094; KEGG R00684; MetaNetX MNXR104947.